Reactions and enzymes of one metabolic pathway
1. (+)-dihydrocarvone + acceptor = (-)-carvone + reduced acceptor
   enzyme: carvone reductase (EC 1.3.99.25)
   note: natural substrates, generic
   ids: KEGG R06373; MetaCyc RXN-9403; BRENDA BR48902
2. (1R,2R,4R)-dihydrocarveol + NAD+ = (1R,4R)-dihydrocarvone + NADH + H+
   enzyme: dihydrocarveol dehydrogenase (EC 1.1.1.296)
   note: natural substrates
   ids: KEGG R06376; MetaCyc RXN-9424; BRENDA BS395039
3. (1R,2S,4R)-neo-dihydrocarveol + NAD+ = (1R,4R)-dihydrocarvone + NADH + H+
   enzyme: dihydrocarveol dehydrogenase (EC 1.1.1.296)
   note: natural substrates
   ids: KEGG R06378; MetaCyc RXN-9392; BRENDA BS395042
4. (1S,2R,4R)-neoisodihydrocarveol + NAD+ = (1S,4R)-iso-dihydrocarvone + NADH + H+
   enzyme: dihydrocarveol dehydrogenase (EC 1.1.1.296)
   note: natural substrates
   ids: KEGG R06384; MetaCyc RXN-9434; BRENDA BS395049
5. (1S,2S,4R)-iso-dihydrocarveol + NAD+ = (1S,4R)-iso-dihydrocarvone + NADH + H+
   enzyme: dihydrocarveol dehydrogenase (EC 1.1.1.296)
   note: natural substrates
   ids: KEGG R06382; MetaCyc RXN-9433; BRENDA BS395050
6. (3R)-3-isopropenyl-6-oxoheptanoate + coenzyme A + ATP = (3R)-3-isopropenyl-6-oxoheptanoyl-CoA + ADP + phosphate
   enzyme:  (EC 6.2.1)
   note: 3-isopropenyl-6-oxoheptanoyl-CoA synthetase   see R06515; natural substrates
   ids: KEGG R06396; MetaCyc RXN-9406
7. (1S,4R)-Iso-dihydrocarvone + NADPH + Oxygen + H+ <=> (3S,6R)-6-Isopropenyl-3-methyl-2-oxo-oxepanone + NADP+ + H2O
   enzyme: monocyclic monoterpene ketone monooxygenase (EC 1.14.13.105)
   note: natural substrates
   ids: KEGG R06388; MetaCyc RXN-9435
8. (4R,7R)-4-isopropenyl-7-methyloxepan-2-one + H2O = H+ + (3R,6R)-6-hydroxy-3-isopropenylheptanoate
   enzyme: monoterpene epsilon-lactone hydrolase (EC 3.1.1.83)
   note: natural substrates
   ids: MetaCyc RXN-9394
9. (-)-trans-carveol + mycofactocinone = (-)-carvone + mycofactocinol
   enzyme:  (EC 1.1.98)
   note: This reaction is different from EC 1.1.1.275, as it is caytalyzed by a |FRAME: CPLX-7608|, and does not require the presence of NAD+ |CITS: [10224006]|.; natural substrates
   ids: MetaCyc RXN-9400
10. (-)-cis-carveol + mycofactocinone = (-)-carvone + mycofactocinol
   enzyme:  (EC 1.1.98)
   note: This reaction is different from EC 1.1.1.275, as it is caytalyzed by a |FRAME: CPLX-7608|, and does not require the presence of NAD+ |CITS: [10224006]|.; natural substrates
   ids: MetaCyc RXN-9404
11. (1R,4R)-dihydrocarvone + NADPH + H+ + O2 = (4R,7R)-4-isopropenyl-7-methyl-2-oxo-oxepanone + NADP+ + H2O
   enzyme: monocyclic monoterpene ketone monooxygenase (EC 1.14.13.105)
   note: natural substrates
   ids: KEGG R06386; MetaCyc RXN-9391; SABIO-RK 12383; BRENDA BS395043
12. (1R,4R)-Dihydrocarvone <=> (1S,4R)-Iso-dihydrocarvone
   enzyme: no enzyme assigned
   note: unclear reaction; natural substrates
   ids: KEGG R06380; MetaCyc RXN-9427
13. (3S,6R)-6-Isopropenyl-3-methyl-2-oxo-oxepanone + H2O <=> (5R)-6-Hydroxy-5-isopropenyl-2-methylhexanoate
   enzyme: monoterpene epsilon-lactone hydrolase (EC 3.1.1.83)
   note: natural substrates
   ids: KEGG R06391; MetaCyc RXN-9436
14. (3R,6R)-6-hydroxy-3-isopropenylheptanoate + NAD+ = H+ + (3R)-3-isopropenyl-6-oxoheptanoate + NADH
   enzyme: no enzyme assigned
   note: natural substrates
   ids: MetaCyc RXN-9405
Gene names in square brackets are Swiss-Prot proteins with that EC number.

Pathway: (4R)-carveol and (4R)-dihydrocarveol degradation (MetaCyc pathway; reactions matched in BKMS-react)